Metabolic PathwaysCell-cycle effect on the stability of protein components of the pentose phosphate pathway (PPP)
Pervasive Protein Thermal Stability Variation during the Cell Cycle. Isabelle Becher, et al. Cell. 2018 May 31;173(6):1495-1507.e18. PMC5998384, F3

Metabolic PathwaysCell-cycle effect on the stability of protein components of the pentose phosphate pathway (PPP). On the left-hand side, the PPP is shown along with related pathways colored by average stability across the stages from early S to S/G2. On the right-hand side, the same constellation is shown. It is colored in stability values derived from mitosis (left) and G1 phase (right) for each protein. TKT and TALDO1 are two enzymes of the PPP that become significantly destabilized upon the onset of mitosis.See also and .

Automatic matches of the figure's words to Homo sapiens gene names (unchecked): TALDO1, TKT, ACY1
